MNXR118925: reaction in the MetaNetX namespace

Reaction: NADH (MNXM10) + 6-trans-3-oxo-tridecenoyl-CoA (MNXM147867) + H(+) (MNXM1) = (3R)-hydroxy, 6-trans-tridecenoyl-CoA (MNXM147783) + NAD(+) (MNXM8)
Mass and charge balanced.
EC numbers: 1.1.1.M19

The same reaction in each source database:
- MetaCyc RXN-14787: (3R)-hydroxy, 6-trans-tridecenoyl-CoA + NAD+ => 6-trans-3-oxo-tridecenoyl-CoA + NADH + H+
- ModelSEED rxn41463: NAD + (3R)-hydroxy, 6-trans-tridecenoyl-CoA = NADH + H+ + 6-trans-3-oxo-tridecenoyl-CoA
